# DSM705
Type: synthetic organic

Targets:
dihydroorotate dehydrogenase (quinone) [DHODH] (inhibitor, inhibition; pIC50 4.0; human; PMID 33876936)
Plasmodium falciparum dihydroorotate dehydrogenase (inhibitor, inhibition; pIC50 7.3; plasmodium vivax; PMID 33876936)
Plasmodium falciparum dihydroorotate dehydrogenase (inhibitor, inhibition; pIC50 7.0; plasmodium falciparum; PMID 33876936)
Plasmodium falciparum dihydroorotate dehydrogenase [DHODH] (pEC50 7.9; plasmodium falciparum 3d7; SYBR Green I assay (72h); PMID 33876936)
Plasmodium falciparum dihydroorotate dehydrogenase (pEC50 7.9; plasmodium berghei; Luciferase bioluminescence (Pbluc) assay to measure sporozoite invasion into HepG2 liver cells (prophylactic activity); PMID 33876936)